CM_PM19804630_MB1::Initial_events_EGFR_signaling (Virtual Cell model, repository virtualcell/modelbricks-webapp)

cloned from 'savi_Orton2009 - ModelBrick1' owned by user mblinov
cloned from 'PERSONAL Orton2009 - ModelBrick1' owned by user savi06
cloned from 'Orton2009 - ModelBrick1' owned by user mblinov
cloned from 'Orton2009 - new' owned by user cab15130


Species
- species_0: symbol LR; initial 0
- species_1: symbol EGFR; initial 80000
- species_18: symbol EGFR_deg; initial 0
- species_25: symbol EGF; initial 1.0002e+07
- species_30: symbol proEGFR; initial 1

Reactions
1. EGF_Binding_Unbinding: species_1 + species_25 <=> species_0
   rate = ((k1 * EGF * EGFR) - (k2 * LR))
   with k1 = 2.18503e-05 ml.min-1.mmol-1, k2 = 0.121008 min-1
   in compartment
2. EGFReceptor_Degradation: species_0 => species_18
   rate = (k1 * LR)
   with k1 = 0.2 min-1
   in compartment
3. EGFReceptor_Production: species_30 => species_1
   rate = v
   with v = 100 mmol.min-1.ml-1
   in compartment
4. EGFReceptor_Degradation_Free: species_1 => species_18
   rate = (k1 * EGFR)
   with k1 = 0.00125 min-1
   in compartment